Relations of Homo sapiens RAB11B in Comparative Toxicogenomics Database, through Pathway Commons

RAB11B is affected by (-)-epigallocatechin 3-gallate [PMID 18851785]; Bisphenol B [PMID 34186270]; Cuprizon [PMID 34122009]; Selenium [PMID 19244175]; all-trans-retinoic acid [PMID 17218384]; bisphenol A [PMID 34186270]; bisphenol F [PMID 34186270]; butanal [PMID 26079696]; cannabidiol [PMID 34122009]; doxorubicin [PMID 29803840]; genistein [PMID 16705744]; gold molecular entity [PMID 34973136]; ivermectin [PMID 32959892]; naphthoquinone [PMID 23811387]; ouabain [PMID 18247327]; propanal [PMID 26079696]; raloxifene hydrochloride [PMID 19429434]; theophylline [PMID 18951874]; urethane [PMID 28818685]; valproic acid [PMID 29154799]; vorinostat [PMID 17593366].